Organism: Homo sapiens

Steps in order:

Step 1. Binding
Inputs: FADD + Procaspase8
Outputs: FADD:Procaspase8
Compartment: extrinsic component of cytoplasmic side of plasma membrane
Where:
  FADD: any of FADD
  Procaspase8: any of CASP8
  FADD:Procaspase8 = complex of FADD, Procaspase8
References, PMID: 16200196
Next: step 2

Step 2. Cleavage
Inputs: Procaspase8
Outputs: caspase8 caspase domain + caspase8 prodomain
Compartment: extrinsic component of cytoplasmic side of plasma membrane
Where:
  caspase8 caspase domain = complex of p10, p18
  p10: any of CASP8
  p18: any of CASP8
  caspase8 prodomain: any of CASP8
References, PMID: 16200196
Next: step 3

Step 3. Binding
Inputs: caspase8 caspase domain [extrinsic component of cytoplasmic side of plasma membrane] + caspase8 caspase domain [extrinsic component of cytoplasmic side of plasma membrane]
Outputs: Caspase8 [cytosol]
Where:
  Caspase8 = complex of caspase8 caspase domain, caspase8 caspase domain
References, PMID: 16200196

Members (2): CASP8, FADD

These steps make up the pathway: Caspase8 activation signaling ( TNFR1 signaling pathway )
INOH (Pathway Commons 12) MI0012195; GO: obsolete activation of pro-apoptotic gene products (GO:0008633), obsolete activation of cysteine-type endopeptidase activity involved in apoptotic process (GO:0006919)

References, PMID: 16200196